EC 3.4.24.16: neurolysin (BRENDA) (part 2 of 6)
Reaction: Preferential cleavage in neurotensin: Pro10-/-Tyr

Substrates and products (continued):
- (o-aminobenzoyl)-GGFLRRDQ-(N-(2,4-dinitrophenyl)ethylenediamine) + H2O -> (o-aminobenzoyl)-GGFLR + RDQ-(N-(2,4-dinitrophenyl)ethylenediamine); Sus scrofa [Oliveira 2002]
- (o-aminobenzoyl)-GGFLRREQ-(N-(2,4-dinitrophenyl)ethylenediamine) + H2O -> (o-aminobenzoyl)-GGFLR + REQ-(N-(2,4-dinitrophenyl)ethylenediamine); Sus scrofa [Oliveira 2002]
- (o-aminobenzoyl)-GGFLRRFQ-(N-(2,4-dinitrophenyl)ethylenediamine) + H2O -> (o-aminobenzoyl)-GGFLR + RFQ-(N-(2,4-dinitrophenyl)ethylenediamine) + (o-aminobenzoyl)-GGFLRR + FQ-(N-(2,4-dinitrophenyl)ethylenediamine) (cleavage at the R-R or at the R-X bond); Sus scrofa [Oliveira 2002]
- (o-aminobenzoyl)-GGFLRRHQ-(N-(2,4-dinitrophenyl)ethylenediamine) + H2O -> (o-aminobenzoyl)-GGFLR + RHQ-(N-(2,4-dinitrophenyl)ethylenediamine) + (o-aminobenzoyl)-GGFLRR + HQ-(N-(2,4-dinitrophenyl)ethylenediamine) (cleavage at the R-R or at the R-X bond); Sus scrofa [Oliveira 2002]
- (o-aminobenzoyl)-GGFLRRIQ-(N-(2,4-dinitrophenyl)ethylenediamine) + H2O -> (o-aminobenzoyl)-GGFLR + RIQ-(N-(2,4-dinitrophenyl)ethylenediamine) + (o-aminobenzoyl)-GGFLRR + IQ-(N-(2,4-dinitrophenyl)ethylenediamine) (cleavage at the R-R or at the R-X bond); Sus scrofa [Oliveira 2002]
- (o-aminobenzoyl)-GGFLRRLQ-(N-(2,4-dinitrophenyl)ethylenediamine) + H2O -> (o-aminobenzoyl)-GGFLR + RLQ-(N-(2,4-dinitrophenyl)ethylenediamine) + (o-aminobenzoyl)-GGFLRR + LQ-(N-(2,4-dinitrophenyl)ethylenediamine) (cleavage at the R-R or at the R-X bond); Sus scrofa [Oliveira 2002]
- (o-aminobenzoyl)-GGFLRRNQ-(N-(2,4-dinitrophenyl)ethylenediamine) + H2O -> (o-aminobenzoyl)-GGFLR + RNQ-(N-(2,4-dinitrophenyl)ethylenediamine) + (o-aminobenzoyl)-GGFLRR + NQ-(N-(2,4-dinitrophenyl)ethylenediamine) (cleavage at the R-R or at the R-X bond); Sus scrofa [Oliveira 2002]
- (o-aminobenzoyl)-GGFLRRPQ-(N-(2,4-dinitrophenyl)ethylenediamine) + H2O -> (o-aminobenzoyl)-GGFLR + RPQ-(N-(2,4-dinitrophenyl)ethylenediamine); Sus scrofa [Oliveira 2002]
- (o-aminobenzoyl)-GGFLRRRQ-(N-(2,4-dinitrophenyl)ethylenediamine) + H2O -> (o-aminobenzoyl)-GGFLR + RRQ-(N-(2,4-dinitrophenyl)ethylenediamine); Sus scrofa [Oliveira 2002]
- (o-aminobenzoyl)-GGFLRRV-(N-(2,4-dinitrophenyl)ethylenediamine) + H2O -> (o-aminobenzoyl)-GGFLR + RV-(N-(2,4-dinitrophenyl)ethylenediamine) (cleavage at the R-R or at the R-X bond); Sus scrofa [Oliveira 2002]
- (o-aminobenzoyl)-GGFLRRVQ-(N-(2,4-dinitrophenyl)ethylenediamine) + H2O -> (o-aminobenzoyl)-GGFLR + RVQ-(N-(2,4-dinitrophenyl)ethylenediamine); Sus scrofa [Oliveira 2002]
- (o-aminobenzoyl)-GGFLRRYQ-(N-(2,4-dinitrophenyl)ethylenediamine) + H2O -> (o-aminobenzoyl)-GGFLR + RYQ-(N-(2,4-dinitrophenyl)ethylenediamine) + (o-aminobenzoyl)-GGFLRR + YQ-(N-(2,4-dinitrophenyl)ethylenediamine) (cleavage at the R-R or at the R-X bond); Sus scrofa [Oliveira 2002]
- (o-aminobenzoyl)-GHSPFRQ-(N-(2,4-dinitrophenyl)ethylenediamine) + H2O -> (o-aminobenzoyl)-GHSP + FRQ-(N-(2,4-dinitrophenyl)ethylenediamine); Sus scrofa [Oliveira 2001b]
- (o-aminobenzoyl)-GISPFRQ-(N-(2,4-dinitrophenyl)ethylenediamine) + H2O -> (o-aminobenzoyl)-GISP + FRQ-(N-(2,4-dinitrophenyl)ethylenediamine); Sus scrofa [Oliveira 2001b]
- (o-aminobenzoyl)-GLSPFRQ-(N-(2,4-dinitrophenyl)ethylenediamine) + H2O -> (o-aminobenzoyl)-GLSP + FRQ-(N-(2,4-dinitrophenyl)ethylenediamine); Sus scrofa [Oliveira 2001b]
- (o-aminobenzoyl)-GNSPFRQ-(N-(2,4-dinitrophenyl)ethylenediamine) + H2O -> (o-aminobenzoyl)-GNSP + FRQ-(N-(2,4-dinitrophenyl)ethylenediamine); Sus scrofa [Oliveira 2001b]
- (o-aminobenzoyl)-GPSPFRQ-(N-(2,4-dinitrophenyl)ethylenediamine) + H2O -> (o-aminobenzoyl)-GPSP + FRQ-(N-(2,4-dinitrophenyl)ethylenediamine); Sus scrofa [Oliveira 2001b]
- (o-aminobenzoyl)-GQSPFRQ-(N-(2,4-dinitrophenyl)ethylenediamine) + H2O -> (o-aminobenzoyl)-GQSP + FRQ-(N-(2,4-dinitrophenyl)ethylenediamine); Sus scrofa [Oliveira 2001b]
- (o-aminobenzoyl)-GRSPFRQ-(N-(2,4-dinitrophenyl)ethylenediamine) + H2O -> (o-aminobenzoyl)-GRSP + FRQ-(N-(2,4-dinitrophenyl)ethylenediamine); Sus scrofa [Oliveira 2001b]
- (o-aminobenzoyl)-GSSPFRQ-(N-(2,4-dinitrophenyl)ethylenediamine) + H2O -> (o-aminobenzoyl)-GSSP + FRQ-(N-(2,4-dinitrophenyl)ethylenediamine); Sus scrofa [Oliveira 2001b]
- (o-aminobenzoyl)-HFSPFRQ-(N-(2,4-dinitrophenyl)ethylenediamine) + H2O -> (o-aminobenzoyl)-HFSP + FRQ-(N-(2,4-dinitrophenyl)ethylenediamine); Sus scrofa [Oliveira 2001b]
- (o-aminobenzoyl)-IFSPFRQ-(N-(2,4-dinitrophenyl)ethylenediamine) + H2O -> (o-aminobenzoyl)-IFSP + FRQ-(N-(2,4-dinitrophenyl)ethylenediamine) + (o-aminobenzoyl)-IF + SPFRQ-(N-(2,4-dinitrophenyl)ethylenediamine); Sus scrofa [Oliveira 2001b]
- (o-aminobenzoyl)-KPRRPQ-(N-(2,4-dinitrophenyl)ethylenediamine) + H2O -> (o-aminobenzoyl)-KPR + RPQ-(N-(2,4-dinitrophenyl)ethylenediamine); Sus scrofa [Oliveira 2001a]
- (o-aminobenzoyl)-KPRRPYILQ-(N-(2,4-dinitrophenyl)ethylenediamine) + H2O -> (o-aminobenzoyl)-KPRRP + YILQ-(N-(2,4-dinitrophenyl)ethylenediamine) + (o-aminobenzoyl)-KPRRPY + ILQ-(N-(2,4-dinitrophenyl)ethylenediamine) (37% cleavage at P-Y bond, 63% cleavage at Y-I bond); Sus scrofa [Oliveira 2001a]
- (o-aminobenzoyl)-LFSPFRQ-(N-(2,4-dinitrophenyl)ethylenediamine) + H2O -> (o-aminobenzoyl)-LFSP + FRQ-(N-(2,4-dinitrophenyl)ethylenediamine) + (o-aminobenzoyl)-LF + SPFRQ-(N-(2,4-dinitrophenyl)ethylenediamine); Sus scrofa [Oliveira 2001b]
- (o-aminobenzoyl)-LYENKPRRPQ-(N-(2,4-dinitrophenyl)ethylenediamine) + H2O -> (o-aminobenzoyl)-LYENKPR + RPQ-(N-(2,4-dinitrophenyl)ethylenediamine); Sus scrofa [Oliveira 2001a]
- (o-aminobenzoyl)-LYENKPRRPYILQ-(N-(2,4-dinitrophenyl)ethylenediamine) + H2O -> (o-aminobenzoyl)-LYENKPRRP + YILQ-(N-(2,4-dinitrophenyl)ethylenediamine) + (o-aminobenzoyl)-LYENKPRRPY + ILQ-(N-(2,4-dinitrophenyl)ethylenediamine) (65% cleavage at P-Y bond, 35% cleavage at Y-I bond); Sus scrofa [Oliveira 2001a]
- (o-aminobenzoyl)-NAPRRPQ-(N-(2,4-dinitrophenyl)ethylenediamine) + H2O -> (o-aminobenzoyl)-NAPR + RPQ-(N-(2,4-dinitrophenyl)ethylenediamine); Sus scrofa [Oliveira 2001a]
- (o-aminobenzoyl)-NFSPFRQ-(N-(2,4-dinitrophenyl)ethylenediamine) + H2O -> (o-aminobenzoyl)-NFSP + FRQ-(N-(2,4-dinitrophenyl)ethylenediamine) + (o-aminobenzoyl)-NF + SPFRQ-(N-(2,4-dinitrophenyl)ethylenediamine); Sus scrofa [Oliveira 2001b]
- (o-aminobenzoyl)-NKARRPQ-(N-(2,4-dinitrophenyl)ethylenediamine) + H2O -> (o-aminobenzoyl)-NKAR + RPQ-(N-(2,4-dinitrophenyl)ethylenediamine); Sus scrofa [Oliveira 2001a]
- (o-aminobenzoyl)-NKPARPQ-(N-(2,4-dinitrophenyl)ethylenediamine) + H2O -> ?; Sus scrofa [Oliveira 2001a]
- (o-aminobenzoyl)-NKPRAPQ-(N-(2,4-dinitrophenyl)ethylenediamine) + H2O -> ?; Sus scrofa [Oliveira 2001a]
- (o-aminobenzoyl)-NKPRRAQ-(N-(2,4-dinitrophenyl)ethylenediamine) + H2O -> (o-aminobenzoyl)-NKPR + RAQ-(N-(2,4-dinitrophenyl)ethylenediamine); Sus scrofa [Oliveira 2001a]
- (o-aminobenzoyl)-NKPRRPQ-(N-(2,4-dinitrophenyl)ethylenediamine) + H2O -> (o-aminobenzoyl)-NKPR + RPQ-(N-(2,4-dinitrophenyl)ethylenediamine); Sus scrofa [Oliveira 2001a]
- (o-aminobenzoyl)-QFSPFRQ-(N-(2,4-dinitrophenyl)ethylenediamine) + H2O -> (o-aminobenzoyl)-QFSP + FRQ-(N-(2,4-dinitrophenyl)ethylenediamine) + (o-aminobenzoyl)-QF + SPFRQ-(N-(2,4-dinitrophenyl)ethylenediamine); Sus scrofa [Oliveira 2001b]
- (o-aminobenzoyl)-RFSPFRQ-(N-(2,4-dinitrophenyl)ethylenediamine) + H2O -> (o-aminobenzoyl)-RFSP + FRQ-(N-(2,4-dinitrophenyl)ethylenediamine) + (o-aminobenzoyl)-RF + SPFRQ-(N-(2,4-dinitrophenyl)ethylenediamine); Sus scrofa [Oliveira 2001b]
- (o-aminobenzoyl)-RPPGFSPFR-(N-(2,4-dinitrophenyl)ethylenediamine) + H2O -> (o-aminobenzoyl)-RPPGF + SPFR-(N-(2,4-dinitrophenyl)ethylenediamine) (7% of the activity with (o-aminobenzoyl)-GFSPFRSSRQ-(N-(2,4-dinitrophenyl)ethylenediamine)); Sus scrofa [Oliveira 2001b]
- (o-aminobenzoyl)-RPPGFSPFRQ-(N-(2,4-dinitrophenyl)ethylenediamine) + H2O -> (o-aminobenzoyl)-RPPGFSP + FRQ-(N-(2,4-dinitrophenyl)ethylenediamine) (23% of the activity with (o-aminobenzoyl)-GFSPFRSSRQ-(N-(2,4-dinitrophenyl)ethylenediamine)); Sus scrofa [Oliveira 2001b]
- (o-aminobenzoyl)-RPPGFSPFRSSRQ-(N-(2,4-dinitrophenyl)ethylenediamine) + H2O -> (o-aminobenzoyl)-RPPGFSPFRS + SRQ-(N-(2,4-dinitrophenyl)ethylenediamine) (38% of the activity with (o-aminobenzoyl)-GFSPFRSSRQ-(N-(2,4-dinitrophenyl)ethylenediamine)); Sus scrofa [Oliveira 2001b]
- (o-aminobenzoyl)-SFSPFRQ-(N-(2,4-dinitrophenyl)ethylenediamine) + H2O -> (o-aminobenzoyl)-SFSP + FRQ-(N-(2,4-dinitrophenyl)ethylenediamine) + (o-aminobenzoyl)-SF + SPFRQ-(N-(2,4-dinitrophenyl)ethylenediamine); Sus scrofa [Oliveira 2001b]
- 2-aminobenzoyl-dynorphin A(1-8)-N-(2,4-dinitrophenyl)-ethylenediamine + H2O -> ? (binding structure and conformational effects on the enzyme compared to inhibitor R2); Rattus norvegicus [Hines 2014]
- 2-aminobenzoyl-neurotensin-N-(2,4-dinitrophenyl)-ethylenediamine + H2O -> ? (binding structure and conformational effects on the enzyme compared to inhibitor R2); Rattus norvegicus [Hines 2014]
- 7-methoxycoumarin-3-carboxylyl-Pro-Leu-Gly-Pro-Lys-dinitrophenyl + H2O -> ?; Rattus norvegicus [Barrett 1995, Checler 1993, Vincent 1997]
- 7-methoxycoumarin-4-acetyl-Pro-Leu-Gly-Pro-D-Lys-(2,4-dinitrophenyl) + H2O -> ?; Rattus norvegicus [Rioli 2003]
- [(7-methoxycoumarin-4-yl)acetyl]-APAKFFRLK(Dnp)-NH2 + H2O -> [(7-methoxycoumarin-4-yl)acetyl]-APAK + FFRLK(Dnp)-NH2 (best substrate); Rattus norvegicus [Kadonosono 2007b]
- [(7-methoxycoumarin-4-yl)acetyl]-DEVDAPK(Dnp)-NH2 + H2O -> ? (very low activity); Rattus norvegicus [Kadonosono 2007b]
- [(7-methoxycoumarin-4-yl)acetyl]-GKPILFFRLK(Dnp)DR-NH2 + H2O -> [(7-methoxycoumarin-4-yl)acetyl]-GKP + ILFFRLK(Dnp)DR-NH2 (high activity); Rattus norvegicus [Kadonosono 2007b]
- [(7-methoxycoumarin-4-yl)acetyl]-GKPILFFRLK(Dnp)DR-NH2 + H2O -> [(7-methoxycoumarin-4-yl)acetyl]-GKPIL + FFRLK(Dnp)DR-NH2 (high activity); Rattus norvegicus [Kadonosono 2007b]
- [(7-methoxycoumarin-4-yl)acetyl]-GSPAFLAK(Dnp)DR-NH2 + H2O -> [(7-methoxycoumarin-4-yl)acetyl]-GSPA + FLAK(Dnp)DR-NH2 (low activity); Rattus norvegicus [Kadonosono 2007b]
- [(7-methoxycoumarin-4-yl)acetyl]-RPKPYANvaWMK(Dnp)-NH2 + H2O -> ? (a substrate of MMP-2 and MMP-9); Rattus norvegicus [Kadonosono 2007a]
- [(7-methoxycoumarin-4-yl)acetyl]-RPKPYANvaWMK(Dnp)-NH2 + H2O -> [(7-methoxycoumarin-4-yl)acetyl]-RPKP + YANvaWMK(Dnp)-NH2 (high activity); Rattus norvegicus [Kadonosono 2007b]
- [(7-methoxycoumarin-4-yl)acetyl]-RPKPYANvaWMK(Dnp)-NH2 + H2O -> [(7-methoxycoumarin-4-yl)acetyl]-RPKPY + ANvaWMK(Dnp)-NH2 (high activity); Rattus norvegicus [Kadonosono 2007b]
- [(7-methoxycoumarin-4-yl)acetyl]-RPPGFSAFK(Dnp)-OH + H2O -> ?; Rattus norvegicus [Kadonosono 2007a]
- [(7-methoxycoumarin-4-yl)acetyl]-RPPGFSAFK(Dnp)-OH + H2O -> [(7-methoxycoumarin-4-yl)acetyl]-RPPGFSA + FK(Dnp)-OH (low activity); Rattus norvegicus [Kadonosono 2007b]
- Abz-GDSPFRQ-EDDnp + H2O -> Abz-GDSP + FRQ-EDDnp; Rattus norvegicus [Lorenzon 2010]
- Abz-GESPFRQ-EDDnp + H2O -> Abz-GESP + FRQ-EDDnp; Rattus norvegicus [Lorenzon 2010]
- Abz-GFSAFRQ-EDDnp + H2O -> Abz-GFSA + FRQ-EDDnp; Rattus norvegicus [Machado 2007]
- Abz-GFSEFRQ-EDDnp + H2O -> Abz-GFSE + FRQ-EDDnp; Rattus norvegicus [Machado 2007]
- Abz-GFSFFRQ-EDDnp + H2O -> Abz-GFSF + FRQ-EDDnp; Rattus norvegicus [Machado 2007]
- Abz-GFSHFRQ-EDDnp + H2O -> Abz-GFSH + FRQ-EDDnp; Rattus norvegicus [Machado 2007]
- Abz-GFSIFR-EDDnp + H2O -> Abz-GFSI + FR-EDDnp; Mus musculus [Paschoalin 2007]
- Abz-GFSIFRQ-EDDnp + H2O -> Abz-GFSI + FRQ-EDDnp; Rattus norvegicus [Machado 2007]
- Abz-GFSLFRQ-EDDnp + H2O -> Abz-GFSL + FRQ-EDDnp; Rattus norvegicus [Machado 2007]
- Abz-GFSPFR-EDDnp + H2O -> Abz-GFS + PFR-EDDnp; Mus musculus [Paschoalin 2007]
- Abz-GFSPFRQ-EDDnp + H2O -> Abz-GFSP + FRQ-EDDnp; Rattus norvegicus, Mus musculus [Machado 2007, Paschoalin 2007]
- Abz-GFSQFRQ-EDDnp + H2O -> Abz-GFSQ + FRQ-EDDnp; Rattus norvegicus [Machado 2007]
- Abz-GFSRFRQ-EDDnp + H2O -> Abz-GFSR + FRQ-EDDnp; Rattus norvegicus [Machado 2007]
- Abz-GFSSFRQ-EDDnp + H2O -> Abz-GFSS + FRQ-EDDnp; Rattus norvegicus [Machado 2007]
- Abz-GFSWFRQ-EDDnp + H2O -> Abz-GFSW + FRQ-EDDnp; Rattus norvegicus [Machado 2007]
- Abz-GFSYFRQ-EDDnp + H2O -> Abz-GFSY + FRQ-EDDnp; Rattus norvegicus [Machado 2007]
- Abz-GGSPFRQEDDnp + H2O -> Abz-GGSP + FRQ-EDDnp; Rattus norvegicus [Lorenzon 2010]
- Abz-GPSPFRQ-EDDnp + H2O -> Abz-GPSP + FRQ-EDDnp; Rattus norvegicus [Lorenzon 2010]
- Abz-NKPRRPQ-EDDnp + H2O -> Abz-NKPR + RPQ-EDDnp; Mus musculus [Paschoalin 2007]
- Abz-RPPGFSPFRQ-EDDnp + H2O -> Abz-RPPGFS + PFRQ-EDDnp; Mus musculus [Paschoalin 2007]
- acetyl-Arg-Arg-Pro-Tyr-Ile-Leu + H2O -> acetyl-Arg-Arg-Pro + Tyr-Ile-Leu (i.e. acetyneurotensin(8-13)); Rattus norvegicus, Sus scrofa [Dahms 1992]
- Ala-Gly-Cys-Lys-Asn-Phe-Phe-Trp-Lys-Thr-Phe-Thr-Ser-Cys + H2O -> ? (i.e. somatostatin, cleavage sites: Phe6-Phe7, Thr10-Phe11); Rattus norvegicus, Sus scrofa [Dahms 1992]
- Ala-Gly-Cys-Lys-Asn-Phe-Phe-Trp-Lys-Thr-Phe-Thr-Ser-Cys + H2O -> ? (no cleavage); Homo sapiens [Krause 1997]
- angiotensin I + H2O -> ?; Rattus norvegicus [Rioli 2003, Wangler 2016]
- angiotensin II + H2O -> ?; Rattus norvegicus [Rioli 2003]
- Arg-Arg-Pro-Tyr-Ile-Leu + H2O -> Arg-Arg-Pro + Tyr-Ile-Leu; Rattus norvegicus [Barelli 1993]
- Arg-Arg-Pro-Tyr-Ile-Leu + H2O -> Arg-Arg-Pro + Tyr-Ile-Leu (i.e. neurotensin(8-13)); Sus scrofa [Millican 1991]
- Arg-Pro-Lys-Pro-Gln-Gln-Phe-Phe-Gly-Leu-Met-NH2 + H2O -> Arg-Pro-Lys-Pro-Gln + Gln-Phe-Phe-Gly-Leu-Met-NH2 + Arg-Pro-Lys-Pro-Gln-Gln + Phe-Phe-Gly-Leu-Met-NH2 + Arg-Pro-Lys-Pro; Rattus norvegicus [Rodd 1995, Barelli 1993]
- Arg-Pro-Lys-Pro-Gln-Gln-Phe-Phe-Gly-Leu-Met-NH2 + H2O -> Arg-Pro-Lys-Pro-Gln + Gln-Phe-Phe-Gly-Leu-Met-NH2 + Arg-Pro-Lys-Pro-Gln-Gln + Phe-Phe-Gly-Leu-Met-NH2 + Arg-Pro-Lys-Pro (cleavage sites: Gln5-Gln6, Phe8-Gly9); Rattus norvegicus, Sus scrofa [Dahms 1992]
- Arg-Pro-Lys-Pro-Gln-Gln-Phe-Phe-Gly-Leu-Met-NH2 + H2O -> Arg-Pro-Lys-Pro-Gln + Gln-Phe-Phe-Gly-Leu-Met-NH2 + Arg-Pro-Lys-Pro-Gln-Gln + Phe-Phe-Gly-Leu-Met-NH2 + Arg-Pro-Lys-Pro (cleavage sites: Pro4-Gly5, Glyn5-Glyn6, and Phe8-Gly9); Sus scrofa [Millican 1991]
- Arg-Pro-Lys-Pro-Gln-Gln-Phe-Phe-Gly-Leu-Met-NH2 + H2O -> Arg-Pro-Lys-Pro-Gln + Gln-Phe-Phe-Gly-Leu-Met-NH2 + Arg-Pro-Lys-Pro-Gln-Gln + Phe-Phe-Gly-Leu-Met-NH2 + Arg-Pro-Lys-Pro (i.e. substance P, cleavage sites: Pro4-Gln5, Gln5-Gln6, Gln6-Phe7); Cavia porcellus [Yoshikawa 1988]
- Arg-Pro-Pro-Gly-Phe-Ser-Pro-Phe-Arg + H2O -> Arg-Pro-Pro-Gly-Phe + Ser-Pro-Phe-Arg; Homo sapiens, Sus scrofa [Vincent 1996a, Millican 1991]
- Arg-Pro-Pro-Gly-Phe-Ser-Pro-Phe-Arg + H2O -> Arg-Pro-Pro-Gly-Phe + Ser-Pro-Phe-Arg (i.e. bradykinin, cleavage site: Phe5-Ser6); Sus scrofa, Cavia porcellus [Rioli 1998, Yoshikawa 1988]
- Asp-Arg-Val-Tyr-Ile-His-Pro-Phe + H2O -> Asp-Arg-Val-Tyr + Ile-His-Pro-Phe (i.e. angiotensin II); Rattus norvegicus, Sus scrofa [Dahms 1992, Millican 1991]
- Asp-Arg-Val-Tyr-Ile-His-Pro-Phe-His-Leu + H2O -> Asp-Arg-Val-Tyr-Ile-His-Pro + Phe-His-Leu; Homo sapiens, Sus scrofa, Rattus norvegicus [Vincent 1996a, Rodd 1995]
- Asp-Arg-Val-Tyr-Ile-His-Pro-Phe-His-Leu + H2O -> Asp-Arg-Val-Tyr-Ile-His-Pro + Phe-His-Leu (i.e. angiotensin I, cleavage site: Pro7-Phe8); Sus scrofa, Cavia porcellus [Rioli 1998, Yoshikawa 1988, Millican 1991]
- benzoyl-Gly-Ala-Ala-Phe-4-aminobenzoate + H2O -> benzoyl-Gly + Ala-Ala-Phe-4-aminobenzoate; Sus scrofa [Millican 1991]
- bradykinin + H2O -> ?; Rattus norvegicus [Rioli 2003, Machado 2006, Jeske 2006, Wangler 2016]
- DABCYL-Glu-Arg-Nle-Phe-Leu-Ser-Phe-Pro-EDANS + H2O -> ?; Rattus norvegicus [Stadler 2005]
- dinitrophenyl-Pro-Leu-Gly-Pro-Trp-D-Lys + H2O -> peptide fragments; Rattus norvegicus [Barrett 1995]
- dynorphin A(1-17) + H2O -> ?; Rattus norvegicus [Barrett 2004]
- dynorphin A1-13 + H2O -> ?; Rattus norvegicus [Rioli 2003]
- GlpLYENKPRRPYIL + H2O -> GlpLYENKPRRP + YIL (neurotensin, secreted human neuropeptide, Nln cleaves the Pro10-Tyr11 bond, but not the Arg8-Arg9 bond); Homo sapiens [Checler 2018]
- gonadotrophin releasing hormone(1-9) + H2O -> ?; Homo sapiens [Krause 1997]
- Luteinizing hormone-releasing hormone + H2O -> ?; Rattus norvegicus, Sus scrofa [Dahms 1992, Millican 1991]
- LVVYPWTQRY + H2O -> ? (cleavage sites: LVVYP-/-W-/-T-/-Q-/-RY); Rattus norvegicus [Rioli 2003]
- Lys-Ile-Pro-Tyr-Ile-Leu + H2O -> Lys-Ile-Pro + Tyr-Ile-Leu (i.e. neuromedin); Sus scrofa [Millican 1991]
- Mcc-Pro-Leu-Gly-Pro-D-Lys(Dnp) + H2O -> ?; Mus musculus, Sus scrofa, Bos taurus, Mus musculus C57BL6 [Checler 2018]
- Mcc-Pro-Leu-Gly-Pro-D-Lys(Dnp) + H2O -> ? (substrate QFS); Rattus norvegicus, Homo sapiens [Checler 2018]
- neuromedin N + H2O -> ? (i.e. H-Lys-Ile-Pro-Tyr-Ile-Leu-OH); Mus musculus, Homo sapiens, Canis lupus familiaris [Kitabgi 2006]
- neurotensin + H2O -> ?; Rattus norvegicus [Checler 1986, Kadonosono 2007a, Wangler 2016]
- neurotensin + H2O -> ? (cleavage at the Pro-Tyr bond); Rattus norvegicus [Barrett 2004]
- neurotensin + H2O -> ? (cleavage of Pro-Tyr bonds); Mus musculus [Paschoalin 2007]
- neurotensin + H2O -> ? (cleavage of the Pro10-Tyr11 bond); Mus musculus, Homo sapiens, Canis lupus familiaris [Kitabgi 2006]
- neurotensin + H2O -> ? (determination of specific cleavage sites, overview); Rattus norvegicus [Lim 2007]
- neurotensin + H2O -> ? (secreted neuropeptide, major cleavage is the Pro10-Tyr11 bond, but not the Arg8-Arg9 bond. Neurotensin in which Tyr 11 is replaced by a D-Tyr11 or D-Phe11 residue fully resists degradation both in vitro as well as in vivo, after intracerebroventricular administration in rat); Rattus norvegicus [Checler 2018]
- neurotensin + H2O -> GlpLYENKPRRP + YIL (secreted neuropeptide, Nln cleaves the Pro10-Tyr11 bond, but not the Arg8-Arg9 bond); Mus musculus, Sus scrofa, Bos taurus, Mus musculus C57BL6 [Checler 2018]
- pGlu-Leu-Tyr-Glu-Asn-Lys-Pro-Arg-Arg-Pro-Tyr + H2O -> pGlu-Leu-Tyr-Glu-Asn-Lys-Pro-Arg + Arg-Pro-Tyr (i.e. neurotensin(1-11)); Sus scrofa [Millican 1991]
- pGlu-Leu-Tyr-Glu-Asn-Lys-Pro-Arg-Arg-Pro-Tyr-Ile-Leu + H2O -> pGlu-Leu-Tyr-Glu-Asn-Lys-Pro-Arg-Arg-Pro + Tyr-Ile-Leu; Rattus norvegicus [Dahms 1992, Barrett 1995, Rodd 1995, Mentlein 1994, Serizawa 1995, Dauch 1995, Barelli 1993]
- pGlu-Leu-Tyr-Glu-Asn-Lys-Pro-Arg-Arg-Pro-Tyr-Ile-Leu + H2O -> pGlu-Leu-Tyr-Glu-Asn-Lys-Pro-Arg-Arg-Pro + Tyr-Ile-Leu (cleavage sites: Arg8-Arg9 and Pro10-Tyr11); Sus scrofa [Dahms 1992, Millican 1991]
- pGlu-Leu-Tyr-Glu-Asn-Lys-Pro-Arg-Arg-Pro-Tyr-Ile-Leu + H2O -> pGlu-Leu-Tyr-Glu-Asn-Lys-Pro-Arg-Arg-Pro + Tyr-Ile-Leu (i.e. neurotensin); Rattus norvegicus, Cavia porcellus [Checler 1986, Yoshikawa 1988]
- pGlu-Leu-Tyr-Glu-Asn-Lys-Pro-Arg-Arg-Pro-Tyr-Ile-Leu + H2O -> pGlu-Leu-Tyr-Glu-Asn-Lys-Pro-Arg-Arg-Pro + Tyr-Ile-Leu (specific hydrolysis of the Pro10-Tyr11 bond); Sus scrofa, Cavia porcellus, Homo sapiens [Rioli 1998, Yoshikawa 1988, Vincent 1996a, Krause 1997]
- PVNFKFLSH + H2O -> ? (cleavage sites: PVNF-/-K-/-F-/-LSH); Rattus norvegicus [Rioli 2003]
- Pz-Pro-Leu-Gly-Pro-D-Arg + H2O -> ?; Rattus norvegicus [Barrett 2004]
- t-butyloxycarbonyl-Phe-Ala-Ala-Phe-4-aminobenzoate + H2O -> t-butyloxycarbonyl-Phe + Ala-Ala-Phe-4-aminobenzoate; Sus scrofa [Millican 1991]
- Tyr-Gly-Gly-Phe-Leu-Arg + H2O -> Tyr-Gly-Gly-Phe + Leu-Arg; Rattus norvegicus [Rodd 1995]
- Tyr-Gly-Gly-Phe-Leu-Arg-Arg + H2O -> ? (cleavage sites: Phe4-Leu5, Leu5-Arg6); Rattus norvegicus [Rodd 1995]
- Tyr-Gly-Gly-Phe-Leu-Arg-Arg-Ile + H2O -> ? (cleavage sites: Leu-5-Arg6, Arg6-Arg7); Rattus norvegicus [Rodd 1995]
- Tyr-Gly-Gly-Phe-Leu-Arg-Arg-Ile + H2O -> Tyr-Gly-Gly-Phe-Leu + Arg-Arg-Ile; Homo sapiens, Sus scrofa, Rattus norvegicus [Vincent 1996a, Rodd 1995, Millican 1991, Barelli 1993]
- Tyr-Gly-Gly-Phe-Leu-Arg-Arg-Ile + H2O -> Tyr-Gly-Gly-Phe-Leu + Arg-Arg-Ile (i.e. dynorphin(1-8)); Sus scrofa [Rioli 1998]
- Tyr-Gly-Gly-Phe-Leu-Arg-Arg-Ile-Arg + H2O -> peptide fragments (i.e. dynorphin(1-9)); Homo sapiens [Vincent 1996a]
- Tyr-Gly-Gly-Phe-Leu-Arg-Arg-Ile-Arg + H2O -> Tyr-Gly-Gly-Phe-Leu-Arg-Arg + Ile-Arg; Rattus norvegicus [Rodd 1995]
- Tyr-Gly-Gly-Phe-Leu-Arg-Arg-Ile-Arg-Pro-Lys-Leu-Lys-Trp-Asp-Asn-Gln + H2O -> peptide fragments; Homo sapiens [Krause 1997]
- Tyr-Gly-Gly-Phe-Leu-Arg-Arg-Ile-Arg-Pro-Lys-Leu-Lys-Trp-Asp-Asn-Gln + H2O -> peptide fragments (cleavage sites: Lys11-Leu12, Leu12-Lys13); Rattus norvegicus [Serizawa 1995]
- Tyr-Gly-Gly-Phe-Leu-Arg-Arg-Ile-Arg-Pro-Lys-Leu-Lys-Trp-Asp-Asn-Gln + H2O -> peptide fragments (i.e. dynorphin A(1-17), cleavage sites: Lys11-Leu12, Leu12-Lys13); Rattus norvegicus [Barrett 1995]
- Tyr-Gly-Gly-Phe-Leu-Arg-Lys-Tyr-Pro + H2O -> Tyr-Gly-Gly-Phe-Leu + Arg-Lys-Tyr-Pro + Tyr-Gly-Gly-Phe-Leu-Arg + Lys-Tyr-Pro (i.e. beta-neoendorphin, cleavage sites: Leu5-Arg6, Arg6-Lys7); Cavia porcellus [Yoshikawa 1988]
- Tyr-Gly-Gly-Phe-Leu-Arg-Lys-Tyr-Pro-Lys + H2O -> Tyr-Gly-Gly-Phe-Leu-Arg-Lys + Tyr-Pro-Lys (i.e. alpha-neoendorphin); Sus scrofa [Millican 1991]
- Tyr-Gly-Gly-Phe-Met-Arg-Arg-Val-(NH2) + H2O -> Tyr-Gly-Gly-Phe-Met + Arg-Arg-Val-(NH2) (i.e. metorphinamide); Sus scrofa [Rioli 1998]
- Tyr-Gly-Gly-Phe-Met-Arg-Arg-Val-Gly-Arg-Pro-Glu + H2O -> Tyr-Gly-Gly-Phe + Met-Arg-Arg-Val-Gly + Arg-Pro-Glu + Tyr-Gly-Gly-Phe-Met-Arg + -Arg-Val-Gly (i.e. BAM-12P, cleavage sites: Phe4-Met5, Arg6-Arg7, Gly9-Arg10); Cavia porcellus [Yoshikawa 1988]
- Tyr-Pro-Phe-Pro-Gly-Pro-Ile + H2O -> Tyr-Pro-Phe-Pro + Gly-Pro-Ile (i.e. beta-casomorphin, cleavage site: Pro4-Gly5); Cavia porcellus [Yoshikawa 1988]
- VVYPWTQRY + H2O -> ? (cleavage sites: VVYPW-/-T-/-Q-/-RY); Rattus norvegicus [Rioli 2003]

Metals and ions:
- metallopeptidase; Mus musculus, Homo sapiens, Canis lupus familiaris [Kitabgi 2006]
- Ca2+ (required); Rattus norvegicus [Wangler 2016]
- KCl (strong activation); Sus scrofa [Oliveira 2002]
- Mg2+ (required); Homo sapiens [Teixeira 2018]
- Na2SO4 (strong activation); Sus scrofa [Oliveira 2002]
- NaCl (strong activation); Sus scrofa [Oliveira 2002]
- NaI (modest activation); Sus scrofa [Oliveira 2002]
- NH4Cl (modest activation); Sus scrofa [Oliveira 2002]
- Zinc (zinc metalloprotease); Rattus norvegicus [Dauch 1995]
- Zn2+ (0.001 mM, stimulates); Rattus norvegicus, Sus scrofa [Dahms 1992]
- Zn2+ (a zinc-dependent metallopeptidase); Rattus norvegicus [Machado 2007, Lim 2007]
- Zn2+ (dependent on, neurolysin contains a His-Glu-Xaa-Xaa-His zinc binding motif in its active domain that traps a zinc molecule using two histidine residues); Rattus norvegicus [Kadonosono 2007a]
- Zn2+ (zinc metallopeptidase); Rattus norvegicus, Mus musculus, Homo sapiens, Sus scrofa, Bos taurus [Checler 2018]
- Zn2+ (zinc metallopeptidase, residues His474, His478 and Glu503 take part in the coordination of the catalytic zinc ion); Homo sapiens [Teixeira 2018]
- Zn2+ (zinc metalloproteinase); Rattus norvegicus, Mus musculus [Wangler 2016, Karamyan 2019]

Activators (+):
- catalytic activity of recombinant Nln increases over time upon incubation in fresh mouse blood. The recombinant protein easily reaches the systemiccirculation remaining both catalytically active and physically intact; Rattus norvegicus [Wangler 2016]
- not activated by thiol compounds; Rattus norvegicus [Barrett 2004]
- thiols (activate); Rattus norvegicus [Barrett 1995]

Inhibitors (-):
- Pro-Ile is unable to affect endopeptidases 24.11 and 24.15, proline endopeptidase, angiotensin-converting enzyme, leucine aminopeptidase, diglutamyl aminopeptidase, and trypsin; Bos taurus, Homo sapiens, Mus musculus, Rattus norvegicus, Sus scrofa [Checler 2018]
- inhibitor of neurolysin potentiates the neurotensin-induced anti-nociception; Mus musculus [Barrett 2004]
- inhibitor synthesis and evaluation, different kinetic inhibition models, binding structures, modeling, overview; Rattus norvegicus [Hines 2014]
- no inhibition by bestatin, captopril, leupeptin, and E64, poor inhibition by PMSF and Z-Pro-prolinal; Mus musculus [Paschoalin 2007]
- putative intracellular peptides as competetive inhibitors of (o-aminobenzoyl)-GFSHFRQ-(N-(2,4-dinitrophenyl)ethylenediamine) hydrolysis by EP24.16 [Machado 2006]
- (2R)-2-[(4-biphenylylsulfonyl)amino]-3-phenylpropionic acid; Rattus norvegicus [Kadonosono 2007a]
- (2R)-[(4-biphenylylsulfonyl)amino]-N-hydroxy-3-phenylpropionamide; Rattus norvegicus [Kadonosono 2007a]
- 1,10-phenanthroline; Rattus norvegicus, Sus scrofa, Homo sapiens [Dahms 1992, Barrett 1995, Barelli 1988, Vincent 1996a, Krause 1997, Rodd 1995, Vincent 1997, Barelli 1993, Barrett 2004]
- 1,10-phenanthroline (1 mM, 95% inhibition); Rattus norvegicus [Checler 1986]
- 1-adamantan-2-yl-3-[2-[2,3-bis-(2-chloro-phenyl)-pyrazolidin-1-yl]-2-oxo-ethyl]-urea (racemic); Rattus norvegicus [Hines 2014]
- 3-(4-phenoxyphenylsulfonyl)-propylthiirane; Rattus norvegicus [Kadonosono 2007a]
- 3-[(2S)-1-[(3R)-3-(2-chlorophenyl)-2-(2-fluorophenyl)pyrazolidin-1-yl]-1-oxopropan-2-yl]-1-(adamantan-2-yl)urea (R-stereomer, allosteric inhibition of neurolysin, mixed-type inhibition kinetics, the bound inhibitor disrupts activity by preventing a hinge-like motion associated with substrate binding and catalysis. The inhibitor reverses a substrate-associated conformational change); Rattus norvegicus [Hines 2014]
- [acetylPhe12]neurotensin(8-13) (degradation of tritiated neurotensin); Rattus norvegicus [Barelli 1988]
- [Ala12]neurotensin(8-13) (degradation of tritiated neurotensin); Rattus norvegicus [Barelli 1988]
- [Ala13]neurotensin(8-13) (degradation of tritiated neurotensin); Rattus norvegicus [Barelli 1988]
- [D-Arg8]neurotensin(8-13) (degradation of tritiated neurotensin); Rattus norvegicus [Barelli 1988]
- [D-Arg9]neurotensin(8-13) (degradation of tritiated neurotensin); Rattus norvegicus [Barelli 1988]
- [D-Leu11]neurotensin (degradation of tritiated neurotensin); Rattus norvegicus [Barelli 1988]
- [D-Phe11]neurotensin (degradation of tritiated neurotensin); Rattus norvegicus [Barelli 1988]
- [D-Trp11]neurotensin (degradation of tritiated neurotensin); Rattus norvegicus [Barelli 1988]
- [D-Tyr11]neurotensin (degradation of tritiated neurotensin); Rattus norvegicus [Barelli 1988]
- [D-Tyr3]neurotensin (degradation of tritiated neurotensin); Rattus norvegicus [Barelli 1988]
- [Dopa11]neurotensin (degradation of tritiated neurotensin); Rattus norvegicus [Barelli 1988]
- [His11]neurotensin (degradation of tritiated neurotensin); Rattus norvegicus [Barelli 1988]
- [naphthylalanyl11]neurotensin(8-13) (degradation of tritiated neurotensin); Rattus norvegicus [Barelli 1988]
- [Phe11]neurotensin (degradation of tritiated neurotensin); Rattus norvegicus [Barelli 1988]
- [Ser11]neurotensin(8-13) (degradation of tritiated neurotensin); Rattus norvegicus [Barelli 1988]
- [Thr11]neurotensin (degradation of tritiated neurotensin); Rattus norvegicus [Barelli 1988]
- [Trp11]neurotensin (degradation of tritiated neurotensin); Rattus norvegicus [Barelli 1988]
- [Tyr-ethyl ester11]neurotensin(8-13) (degradation of tritiated neurotensin); Rattus norvegicus [Barelli 1988]
- [Tyr13]neurotensin(8-13) (degradation of tritiated neurotensin); Rattus norvegicus [Barelli 1988]
- acetyl-neurotensin(8-13) (degradation of tritiated neurotensin); Rattus norvegicus [Barelli 1988]
- acetyl-neurotensin(8-13) (inhibits degradation of 3-carboxy-7-methoxycoumaryl-Pro-Leu-Gly-Pro-D-Lys-dinitrophenyl); Rattus norvegicus [Vincent 1997]
- acetyl-neurotensin(8-13)aminde (degradation of tritiated neurotensin); Rattus norvegicus [Barelli 1988]
- agaricoglyceride A (main active principle of the crude extract of Agaricus macrosporus shows strong activity against neurolysin); Rattus norvegicus [Stadler 2005]
- agaricoglyceride B (agaricoglyceride C, agaricoglyceride D, known cometabolites agaricic ester show no activity against neurolysin up to 0.01 mM); Rattus norvegicus [Stadler 2005]
- alpha-melanotrophin-stimulating hormone (weak); Rattus norvegicus [Checler 1986]
- angiotensin I; Rattus norvegicus [Checler 1986]
- angiotensin I (inhibits degradation of 3-carboxy-7-methoxycoumaryl-Pro-Leu-Gly-Pro-D-Lys-dinitrophenyl); Rattus norvegicus [Vincent 1997]
- angiotensin I (inhibits hydrolysis of 7-methoxycoumarin-4-acetyl-Pro-Leu-Gly-Pro-D-Lys-(2,4-dinitrophenyl)); Rattus norvegicus [Rioli 2003]
- angiotensin II (degradation of 3-carboxy-7-methoxycoumaryl-Pro-Leu-Gly-Pro-D-Lys-dinitrophenyl); Rattus norvegicus [Vincent 1997]
- angiotensin II (inhibits hydrolysis of 7-methoxycoumarin-4-acetyl-Pro-Leu-Gly-Pro-D-Lys-(2,4-dinitrophenyl)); Rattus norvegicus [Rioli 2003]
- Arg-Pro; Sus scrofa [Dahms 1992]
- Arg-Pro-Pro; Rattus norvegicus, Sus scrofa [Dahms 1992]
- bombesin (weak); Rattus norvegicus [Checler 1986]
- bradykinin (degradation of 3-carboxy-7-methoxycoumaryl-Pro-Leu-Gly-Pro-D-Lys-dinitrophenyl); Rattus norvegicus [Vincent 1997]
- bradykinin (inhibits hydrolysis of 7-methoxycoumarin-4-acetyl-Pro-Leu-Gly-Pro-D-Lys-(2,4-dinitrophenyl)); Rattus norvegicus [Rioli 2003]
- carboxy-2-phenylethyl-Ala-Ala-Phe-4-aminobenzoate; Rattus norvegicus [Barelli 1988]
- carboxyphenylethyl-Ala-Ala-Phe-4-aminobenzoate; Rattus norvegicus [Barelli 1993]
- carboxyphenylethyl-Ala-Ala-Phe-4-aminobenzoate (0.001 mM, 30% inhibition); Rattus norvegicus [Checler 1986]
- carboxyphenylethyl-Ala-Ala-Tyr-4-aminobenzoate; Rattus norvegicus [Barelli 1993]
- Co2+; Rattus norvegicus [Barelli 1988]
- Co2+ (1 mM); Rattus norvegicus, Sus scrofa [Dahms 1992]
- cPP-Ala-Ala-Tyr-pAB; Canis lupus familiaris, Homo sapiens, Mus musculus [Kitabgi 2006]
- Cu2+; Rattus norvegicus [Barelli 1988, Barelli 1993]

References:
[Dahms 1992] Dahms, P.; Mentlein, R. Purification of the main somatostatin-degrading proteases from rat and pig brains, their action on other neuropeptides, and their identification as endopeptidases 24.15 and 24.16 (1992), Eur. J. Biochem., 208, 145-154.
[Rioli 1998] Rioli, V.; Kato, A.; Portaro, F.C.V.; Cury, G.K.; te Kaat, K.; Vincent, B.; Checler, F.; Camargo, A.C.M.; Glucksman, M.J.; Roberts, J.L.; Hirose, S.; Ferro, E.S. Neuropeptide specificity and inhibition of recombinant isoforms of the endopeptidase 3.4.24.16 family: comparison with the related recombinant endopeptidase 3.4.24.15 (1998), Biochem. Biophys. Res. Commun., 250, 5-11.
[Barrett 1995] Barrett, A.J.; Brown, M.A.; Dando, P.M.; Knight, C.G.; McKie, N.; Rawlings, N.D.; Serizawa, A. Thimet oligopeptidase and oligopeptidase M or neurolysin (1995), Methods Enzymol., 248, 529-556.
[Checler 1986] Checler, F.; Vincent, J.P.; Kitabgi, P. Purification and characterization of a novel neurotensin-degrading peptidase from rat brain synaptic membranes (1986), J. Biol. Chem., 261, 11274-11281.
[Yoshikawa 1988] Yoshikawa, S.; Tashiro, T.; Takahashi, K. Specificity of action on neuropeptides of an endopeptidase from the synaptosomal membranes of guinea pig brain (1988), J. Biochem., 104, 1007-1010.
[Barelli 1988] Barelli, H.; Vincent, J.P.; Checler, F. Peripheral inactivation of neurotensin. Isolation and characterization of a metallopeptidase from rat ileum (1988), Eur. J. Biochem., 175, 481-489.
[Vincent 1996a] Vincent, B.; Vincent, J.P.; Checler, F. Purification and characterization of human endopeptidase 3.4.24.16. Comparison with the porcine counterpart indicates a unique cleavage site on neurotensin (1996), Brain Res., 709, 51-58.
[Krause 1997] Krause, D.R.; Piva, T.J.; Brown, S.B.; Ellem, K.A.O. Characterization and localization of mitochondrial oligopeptidase (MOP) (EC 3.4.24.16) activity in the human cervical adenocarcinoma cell line HeLa (1997), J. Cell. Biochem., 66, 297-308.
[Rodd 1995] Rodd, D.; Hersh, L.B. Endopeptidase 24.16B. A new variant of endopeptidase 24.16 (1995), J. Biol. Chem., 270, 10056-10061.
[Checler 1993] Checler, F.; Barelli, H.; Dauch, P.; Vincent, B.; Dive, V.; Beaudet, A.; Daniel, E.E.; Fox-Threlkeld, J.E.T.; Masuo, Y.; Vincent, J.P. Recent advances on endopeptidase-3.4.24.16 (1993), Biochem. Soc. Trans., 21, 692-697.
[Mentlein 1994] Mentlein, R.; Dahms, P. Endopeptidases 24.16 and 24.15 are responsible for the degradation of somatostatin, neurotensin, and other neuropeptides by cultivated rat cortical astrocytes (1994), J. Neurochem., 62, 27-36.
[Vincent 1997] Vincent, B.; Dauch, P.; Vincent J.P.; Checler, F. Stably transfected human cells overexpressing rat brain endopeptidase 3.4.24.16: biochemical characterization of the activity and expression of soluble and membrane-associated counterparts (1997), J. Neurochem., 68, 837-845.
[Millican 1991] Millican, P.E.; Kenny, A.J.; Turner, A.J. Purification and properties of a neurotensin-degrading endopeptidase from pig brain (1991), Biochem. J., 276, 583-591.
[Serizawa 1995] Serizawa, A.; Dando, P.M.; Barrett, A.J. Characterization of a mitochondrial metallopeptidase reveals neurolysin as a homologue of thimet oligopeptidase (1995), J. Biol. Chem., 276, 2092-2098.
[Dauch 1995] Dauch, P.; Vincent, J.P.; Checler, F. Molecular cloning and expression of rat brain endopeptidase 3.4.24.16 (1995), J. Biol. Chem., 270, 27266-27271.
[Barelli 1993] Barelli, H.; Vincent, J.P.; Checler, F. Rat kidney endopeptidase 24.16. Purification, physico-chemical characteristics and differential specificity towards opiates, tachykinins and neurotensin-related peptides (1993), Eur. J. Biochem., 211, 79-90.
[Oliveira 2001a] Oliveira, V.; Campos, M.; Hemerly, J.P.; Ferro, E.S.; Camargo, A.C.; Juliano, M.A.; Juliano, L. Selective neurotensin-derived internally quenched fluorogenic substrates for neurolysin (EC 3.4.24.16): comparison with thimet oligopeptidase (EC 3.4.24.15) and neprilysin (EC 3.4.24.11) (2001), Anal. Biochem., 292, 257-265.
[Oliveira 2001b] Oliveira, V.; Campos, M.; Melo, R.L.; Ferro, E.S.; Camargo, A.C.; Juliano, M.A.; Juliano, L. Substrate specificity characterization of recombinant metallo oligo-peptidases thimet oligopeptidase and neurolysin (2001), Biochemistry, 40, 4417-4425.
[Oliveira 2002] Oliveira, V.; Gatti, R.; Rioli, V.; Ferro, E.S.; Spisni, A.; Camargo, A.C.; Juliano, M.A.; Juliano, L. Temperature and salts effects on the peptidase activities of the recombinant metallooligopeptidases neurolysin and thimet oligopeptidase (2002), Eur. J. Biochem., 269, 4326-4334.
[Rioli 2003] Rioli, V.; Gozzo, F.C.; Heimann, A.S.; Linardi, A.; Krieger, J.E.; Shida, C.S.; Almeida, P.C.; Hyslop, S.; Eberlin, M.N.; Ferro, E.S. Novel natural peptide substrates for endopeptidase 24.15, neurolysin, and angiotensin-converting enzyme (2003), J. Biol. Chem., 278, 8547-8555.
[Machado 2006] Machado, M.F.; Cunha, F.M.; Berti, D.A.; Heimann, A.S.; Klitzke, C.F.; Rioli, V.; Oliveira, V.; Ferro, E.S. Substrate phosphorylation affects degradation and interaction to endopeptidase 24.15, neurolysin, and angiotensin-converting enzyme (2006), Biochem. Biophys. Res. Commun., 339, 520-525.
[Barrett 2004] Barrett, A.J.; Dando, P.M. Neurolysin (2004), Handbook of Proteolytic Enzymes(Barrett,A. J. ,Rawlings,N. D. ,Woessner,J. F. ,Eds. )Academic Press, 1, 356-360.
[Stadler 2005] Stadler, M.; Hellwig, V.; Mayer-Bartschmid, A.; Denzer, D.; Wiese, B.; Burkhardt, N. Novel analgesic triglycerides from cultures of Agaricus macrosporus and other basidiomycetes as selective inhibitors of neurolysin (2005), J. Antibiot., 58, 775-786.
[Jeske 2006] Jeske, N.A.; Berg, K.A.; Cousins, J.C.; Ferro, E.S.; Clarke, W.P.; Glucksman, M.J.; Roberts, J.L. Modulation of bradykinin signaling by EP24.15 and EP24.16 in cultured trigeminal ganglia (2006), J. Neurochem., 97, 13-21.
[Kadonosono 2007a] Kadonosono, T.; Kato, M.; Ueda, M. Metallopeptidase, neurolysin, as a novel molecular tool for analysis of properties of cancer-producing matrix metalloproteinases-2 and -9 (2007), Appl. Microbiol. Biotechnol., 75, 1285-1291.
[Kadonosono 2007b] Kadonosono, T.; Kato, M.; Ueda, M. Substrate specificity of rat brain neurolysin disclosed by molecular display system and putative substrates in rat tissues (2007), Appl. Microbiol. Biotechnol., 75, 1353-1360.
[Machado 2007] Machado, M.F.; Rioli, V.; Dalio, F.M.; Castro, L.M.; Juliano, M.A.; Tersariol, I.L.; Ferro, E.S.; Juliano, L.; Oliveira, V. The role of Tyr605 and Ala607 of thimet oligopeptidase and Tyr606 and Gly608 of neurolysin in substrate hydrolysis and inhibitor binding (2007), Biochem. J., 404, 279-288.
[Lim 2007] Lim, E.J.; Sampath, S.; Coll-Rodriguez, J.; Schmidt, J.; Ray, K.; Rodgers, D.W. Swapping the substrate specificities of the neuropeptidases neurolysin and thimet oligopeptidase (2007), J. Biol. Chem., 282, 9722-9732.
[Paschoalin 2007] Paschoalin, T.; Carmona, A.K.; Rodrigues, E.G.; Oliveira, V.; Monteiro, H.P.; Juliano, M.A.; Juliano, L.; Travassos, L.R. Characterization of thimet oligopeptidase and neurolysin activities in B16F10-Nex2 tumor cells and their involvement in angiogenesis and tumor growth (2007), Mol. Cancer, 6, 44.
[Kitabgi 2006] Kitabgi, P. Inactivation of neurotensin and neuromedin N by Zn metallopeptidases (2006), Peptides, 27, 2515-2522.
[Lorenzon 2010] Lorenzon, R.Z.; Cunha, C.E.; Marcondes, M.F.; Machado, M.F.; Juliano, M.A.; Oliveira, V.; Travassos, L.R.; Paschoalin, T.; Carmona, A.K. Kinetic characterization of the Escherichia coli oligopeptidase A (OpdA) and the role of the Tyr(607) residue (2010), Arch. Biochem. Biophys., 500, 131-136.
[Hines 2014] Hines, C.S.; Ray, K.; Schmidt, J.J.; Xiong, F.; Feenstra, R.W.; Pras-Raves, M.; de Moes, J.P.; Lange, J.H.; Melikishvili, M.; Fried, M.G.; Mortenson, P.; Charlton, M.; Patel, Y.; Courtney, S.M.; Kruse, C.G.; Rodgers, D.W. Allosteric inhibition of the neuropeptidase neurolysin (2014), J. Biol. Chem., 289, 35605-35619.
[Wangler 2016] Wangler, N.J.; Jayaraman, S.; Zhu, R.; Mechref, Y.; Abbruscato, T.J.; Bickel, U.; Karamyan, V.T. Preparation and preliminary characterization of recombinant neurolysin for in vivo studies (2016), J. Biotechnol., 234, 105-115 .
[Teixeira 2018] Teixeira, P.F.; Masuyer, G.; Pinho, C.M.; Branca, R.M.M.; Kmiec, B.; Wallin, C.; Waermlaender, S.K.T.S.; Berntsson, R.P.; Ankarcrona, M.; Graeslund, A.; Lehtioe, J.; Stenmark, P.; Glaser, E. Mechanism of peptide binding and cleavage by the human mitochondrial peptidase neurolysin (2018), J. Mol. Biol., 430, 348-362 .
[Karamyan 2019] Karamyan, V.T. Peptidase neurolysin is an endogenous cerebroprotective mechanism in acute neurodegenerative disorders (2019), Med. Hypotheses, 131, 109309 .
[Checler 2018] Checler, F.; Ferro, E.S. Neurolysin from initial detection to latest advances (2018), Neurochem. Res., 43, 2017-2024 .